MNXR199233: 3-hydroxypropionate bi-cycle

Reaction: 3 hydrogencarbonate (MNXM1094693) + Quinone (MNXM1776) + 5 ATP (MNXM3) + 6 NADPH (MNXM738702) = 2 diphosphate (MNXM11) + pyruvate (MNXM23) + 3 ADP (MNXM40333) + a quinol (MNXM4100) + 6 NADP(+) (MNXM5) + 2 AMP (MNXM728294) + 3 phosphate (MNXM9) + H2O (WATER)
Not balanced or not checked.

The same reaction in each source database:
- KEGG R13209 (3-hydroxypropionate bi-cycle): 5 ATP + 6 NADPH + 3 HCO3- + Quinone + 6 H+ <=> 3 ADP + 2 AMP + 6 NADP+ + Pyruvate + 3 Orthophosphate + 2 Diphosphate + Hydroquinone + H2O
